Key genes involved in cell cycle arrest and DNA damage repair identified in anaplastic thyroid carcinoma using integrated bioinformatics analysis
Key genes involved in cell cycle arrest and DNA damage repair identified in anaplastic thyroid carcinoma using integrated bioinformatics analysis. Zhi Zhang, et al. Transl Cancer Res. 2020 Jul;9(7):4188-4203. PMC8798237, F3

Core genes enriched in the cell cycle pathway. Four genes (CCNB1, CCNB2, CDK1 and CHEK1) were significantly enriched in the cell cycle pathway, especially in the S/G2 phase. Chk1 or 2 refers to CHEK1 or CHEK2, respectively. CycB indicates CCNB1 or CCNB2, and CDK1 refers to CDK1.

Candidate Homo sapiens genes, from OCR of the figure and alias matching: ORC2, SKP2, E2F4, MAL, CYC1, CDK2, MDM2, PCNA, CDK7, CDC45, DBF4, CDC25A, HP, BUB1, CDK1, MYT1, BUB3
Candidate Mus musculus genes, from OCR of the figure and alias matching: ap, Apk, Orc2, Skp2, E2f4, Mal, Mcm2, Mcm3, Mcm4, tu, Cycl, Cyc1, tp, Cdk2, Mdm2, Pcna, Cdk7, Cdc45, Dbf4, Cdc25a, Hp, te, Bub1, Cdk1, Myt1, Bub3, Stag2, Rad21, Esp1
